Organism: Homo sapiens
Category: Metabolite Pathway / Metabolic

Summary:
Phosphatidylethanolamines (PE) are a class of phospholipids that incorporate a phosphoric acid headgroup into a diacylglycerol backbone. They are the second most abundant phospholipid in eukaryotic cell membranes, and contrary to phosphatidylcholine, it is concentrated with phosphatidylserine in the cell membrane's inner leaflet. In Homo sapiens, there exist two phosphatidylethanolamine biosynthesis pathways. In the visualization, all enzymes that are dark green in colour are membrane-localized. The first pathway synthesizes phosphatidylethanolamine from ethanolamine via the Kennedy pathway. First, the cytosol-localized enzyme choline/ethanolamine kinase catalyzes the conversion of choline into phosphocholine. Second, choline-phosphate cytidylyltransferase, localized to the endoplasmic reticulum membrane, catalyzes the conversion of phosphocholine to CDP-choline. Last, choline/ethanolaminephosphotransferase catalyzes phosphatidylcholine biosynthesis from CDP-choline. It requires either magnesium or manganese ions as cofactors. Phosphatidylethanolamine is also synthesized from phosphatidylserine at the mitochondrial inner membrane by phosphatidylserine decarboxylase. Phosphatidylserine, itself, is synthesized using a base-exchange reaction with phosphatidylcholine. This reaction is catalyzed by phosphatidylserine synthase which is located in the endoplasmic reticulum membrane.

Reactions:
1. PC(9D5/13D5) + L-Serine => PS(9D5/13D5) + Choline; catalysed by Phosphatidylserine synthase 1 (PTDSS1); EC 2.7.8.-
2. PS(9D5/13D5) => Carbon dioxide + PE(9D5/13D5); catalysed by Phosphatidylserine decarboxylase proenzyme (PISD)
3. Ethanolamine + Adenosine triphosphate => Adenosine diphosphate + Hydrogen Ion + O-Phosphoethanolamine; catalysed by Choline kinase alpha (CHKA); EC 2.7.1.82
4. Cytidine triphosphate + O-Phosphoethanolamine => CDP-Ethanolamine + Pyrophosphate; catalysed by Ethanolamine-phosphate cytidylyltransferase (PCYT2); EC 2.7.7.14
5. DG(9D5/13D5/0:0) + CDP-Ethanolamine => Cytidine monophosphate + PE(9D5/13D5); catalysed by Choline/ethanolaminephosphotransferase 1 (CEPT1)

Linked pathways:
Phosphatidylcholine Biosynthesis via PC(9D5/13D5)

Proteins:
Phosphatidylserine synthase 1 (PTDSS1, P48651); Phosphatidylserine decarboxylase proenzyme (PISD, Q9UG56); Ethanolamine-phosphate cytidylyltransferase (PCYT2, Q99447); Choline/ethanolaminephosphotransferase 1 (CEPT1, Q9Y6K0); Choline kinase alpha (CHKA, P35790)

Metabolites:
Adenosine diphosphate; Adenosine triphosphate; CDP-Ethanolamine; Carbon dioxide; Choline; Cytidine monophosphate; Cytidine triphosphate; DG(9D5/13D5/0:0); Ethanolamine; Hydrogen Ion; L-Serine; O-Phosphoethanolamine; PC(9D5/13D5); PE(9D5/13D5); PS(9D5/13D5); Pyrophosphate

References:
PMID 22791820, PMID 10893425, PMID 19915674, PMID 1618328, PMID 16554811, PMID 15489334, PMID 9083101, PMID 14702039

Pathway: Phosphatidylethanolamine Biosynthesis PE(9D5/13D5) (SMP0030360, PW031242)